Candidate Homo sapiens genes, from OCR of the figure and alias matching: TLR1, TIRAP, TLR7, TLR8, HMGB1, IRAK1, MYD88, TLR9, TLR2, IRAK4, IRF7, TLR6, TLR5, IRF3, TLR3, TBK1, TLR4

Caption: TLRs: ligands and signaling pathways. All TLRs are transmembrane proteins. TLR1, TLR2, TLR4, TLR5, and TLR6 are expressed on the cell surface, whereas TLR3, TLR7/8, and TLR9 are located almost exclusively in endosomes. Different TLRs recognize different microbial components. For example, TLR2 recognizes lipopeptides or peptidoglycan, a wall component of gram-positive bacteria. It also recognizes DAMPs such as HSPs and HMGB1. TLR2 heterodimerizes either with TLR1 to recognize triacylated lipopeptide or with TLR6 to recognize diacylated lipopeptides. TLR4 senses endotoxin, a wall component of gram-negative bacteria. TLR5 senses bacterial flagellin, a protein component of flagella. TLR3 recognizes viral dsRNA, whereas TLR7 and TLR8 are the sensors for ssRNA. Finally, TLR9 senses bacterial CpG-rich hypomethylated DNA (CpG DNA) motifs. Upon ligand binding, TLRs form dimers and recruit one or more adaptor proteins, namely, MyD88, TIRAP, TRIF, or TRAM, to the cytoplasmic domains of the receptors through their TIR domain interactions. All TLRs with the exception of TLR3 signal via the MyD88-dependent pathway. TIRAP acts as a bridge to recruit MyD88 to TLR2 and TLR4 signaling, whereas TRIF is used in TLR3 signaling. In MyD88 signaling, MyD88 associates with IRAK4 and IRAK1. IRAK4 in turn phosphorylates IRAK1 and promotes their association with TRAF6, which serves as a platform to recruit and activate the kinase TAK1. Activated TAK1 activates the IKK complex, composed of IKKα, IKKβ, and IKKγ, which in turn catalyze phosphorylation and subsequent degradation of I-κB. I-κB degradation lets NF-κB (i.e., p50/p65) free to translocate from the cytoplasm to the nucleus where it activates multiple inflammatory cytokine gene expressions. The transcription factor IRF7 is activated as the downstream signaling molecule of TLR7/8 and TLR9. It is directly phosphorylated by IRAK1 and then translocated into the nucleus to induce the expression of type I IFN-α and IFN-inducible genes. In the Trif-dependent pathway, Trif activates sTBK1 and IKK-i, resulting in the IRF3 activation and translocation into the nucleus to activate the transcription of IFN-β and IFN-inducible genes. CpG, cytidine-phosphate-guanosine; DAMP, damage-associated molecular pattern; dsRNA, double-stranded RNA; HMGB1, high-mobility group box 1; HSP, heat-shock protein; IFN, interferon; IKK, I-κB kinase; IL, interleukin; IRAK, IL-1 receptor-associated kinase; IRF, interferon regulatory factor; MyD88, myeloid differentiation factor 88; NF-κB, nuclear factor kappa B; ssRNA, single-stranded RNA; TAK1, transforming growth factor-α activated kinase 1; TIR, toll/interleukin-1 receptor; TIRAP, TIR domain-containing adaptor protein; TLR, toll-like receptor; TNF, tumor necrosis factor; TRAF6, TNF receptor-associated factor 6; TRAM, Trif-related adaptor molecule; TRIF, TIR domain-containing adaptor inducing IFN-β-mediated transcription factor. Color images are available online.
Paper: Targeting Toll-Like Receptors in Sepsis: From Bench to Clinical Trials. Fengqian Chen, et al. Antioxid Redox Signal.  November 20, 2021;35(15):1324-1339. PMC8817700, F1
Pathway figure: Targeting Toll-Like Receptors in Sepsis: From Bench to Clinical Trials
